Organism: Rhodopseudomonas palustris (strain BisA53)

Sub-pathway: L-valine from pyruvate
Step 2 of 4: Ketol-acid reductoisomerase (NADP(+)), gene ilvC (RPE_2195), UniProt Q07PJ7, EC 1.1.1.86
  (2R)-2,3-dihydroxy-3-methylbutanoate + NADP(+) = (2S)-2-acetolactate + NADPH + H(+) [RHEA:22068]
  (2R,3R)-2,3-dihydroxy-3-methylpentanoate + NADP(+) = (S)-2-ethyl-2-hydroxy-3-oxobutanoate + NADPH + H(+) [RHEA:13493]
  Cofactors: Mg(2+)
  Evidence for the pathway: by sequence model
Step 3 of 4: Dihydroxy-acid dehydratase, gene ilvD (RPE_4363), UniProt Q07IE7, EC 4.2.1.9
  (2R)-2,3-dihydroxy-3-methylbutanoate => 3-methyl-2-oxobutanoate + H2O [RHEA:24809]
  (2R,3R)-2,3-dihydroxy-3-methylpentanoate => (S)-3-methyl-2-oxopentanoate + H2O [RHEA:27694]
  Cofactors: [2Fe-2S] cluster, Mg(2+)
  Function: Functions in the biosynthesis of branched-chain amino acids. Catalyzes the dehydration of (2R,3R)-2,3-dihydroxy-3-methylpentanoate (2,3-dihydroxy-3-methylvalerate) into 2-oxo-3-methylpentanoate (2-oxo-3-methylvalerate) and of (2R)-2,3-dihydroxy-3-methylbutanoate (2,3-dihydroxyisovalerate) into 2-oxo-3-methylbutanoate (2-oxoisovalerate), the penultimate precursor to L-isoleucine and L-valine, respectively.
  Evidence for the pathway: by sequence model

Pathway: L-valine biosynthesis (amino-acid biosynthesis) in Rhodopseudomonas palustris (strain BisA53).
